a 2-{2-[(2R,5R,6R)-2-hydroxy-5,6-dimethyl-4-methylideneoxan-2-yl]acetamido}acetyl-[PedF polyketide synthase] (cpd48868) in ModelSEED biochemistry

formula C26H43N4O12PR2S, charge 0; SMILES *[NH2+][C@@H](COP(=O)([O-])OCC(C)(C)[C@@H](O)C(=O)NCCC(=O)NCCSC(=O)CNC(=O)C[C@@]1(O)CC(=C)[C@@H](C)[C@@H](C)O1)C(*)=O

MetaCyc PedF-intermediate-1

Formed in:
- ATP + Glycine + a holo [PedF polyketide synthase] + a 2-[(2R,5R,6R)-2-hydroxy-5,6-dimethyl-4-methylideneoxan-2-yl]acetyl-[PedI polyketide synthase] <=> PPi + AMP + H+ + a 2-{2-[(2R,5R,6R)-2-hydroxy-5,6-dimethyl-4-methylideneoxan-2-yl]acetamido}acetyl-[PedF polyketide synthase] + a holo [PedI polyketide synthase] (rxn58217)
Consumed in:
- 3 NADPH + 2 S-Adenosyl-L-methionine + 4 H+ + 3 a malonyl-[PedD acyl-carrier protein] + a 2-{2-[(2R,5R,6R)-2-hydroxy-5,6-dimethyl-4-methylideneoxan-2-yl]acetamido}acetyl-[PedF polyketide synthase] <=> H2O + 3 NADP + 3 CO2 + 2 S-Adenosyl-homocysteine + 3 a holo [PedD acyl-carrier protein] + a (2E,5R,7S)-5,7-dihydroxy-8-{2-[(2R,5R,6R)-2-hydroxy-5,6-dimethyl-4-methylideneoxan-2-yl]acetamido}-4,4-dimethyloct-2-enoyl-[PedF polyketide synthase] (rxn57597)